Cellular copper metabolism
Innovative cross-intervention: copper ions and metabolic pathways in cancer therapy. Lili Niu, et al. Cancer Biol Med. 2026 Jan 15;23(1). PMC12911434, F2

Schematic diagram of cellular copper metabolism. This figure illustrates the detailed process of copper metabolism within the cell. ① Extracellular copper exists primarily as Cu2+ in mammalian cells, which is reduced to Cu+ by membrane-associated metalloreductases prior to cellular uptake via the high-affinity copper transporter, CTR1. ② Copper is trafficked to specific intracellular compartments in the cytoplasm by dedicated chaperones and storage molecules. Copper can be buffered by binding to GSH and sequestered by MT1/2 to maintain homeostasis. ③ The chaperone, CCS, delivers Cu+ to SOD1, promoting the formation of the CTR1–CCS–SOD1 complex and activating SOD1 to catalyze the dismutation of O2·−, thereby mitigating oxidative stress. ④ COX17 delivers copper to the intermembrane space for mitochondrial utilization, where SCO1/2 and COX11 facilitate copper incorporation into the CuA site of COX2 and the CuB site of COX1, respectively, which is essential for the assembly and function of CCO. ⑤ In addition, the chaperone ATOX1 transfers Cu+ to ATP7A/B transporters in the TGN. Under normal conditions, these ATPases metallate cuproenzymes within the secretory pathway, when copper is overloaded, the ATPases relocalize to the plasma membrane or lysosomes to mediate efflux with ATP7A being widely expressed and ATP7B functioning primarily in hepatic and intestinal copper excretion into bile. ⑥ In addition, ATOX1 can deliver copper into the nucleus, where ATOX1 acts as a copper-dependent transcription factor to modulate gene expression. Collectively, these coordinated pathways ensure precise copper homeostasis, achieving a balance between its essential roles in cellular biochemistry and the prevention of cytotoxicity. ATP7A/B, ATPase copper transporting alpha/beta (also known as Menkes and Wilson disease protein, respectively); CCS, copper chaperone for SOD1; COX11, cytochrome c oxidase copper chaperone 11; COX17, cytochrome c oxidase assembly protein 17; CTR1, copper transporter 1; Cu, copper; Cu+, copper (I) ion (cuprous ion); Cu2+, copper (II) ion (cupric ion); CCO, cytochrome c oxidase; GSH, glutathione; MT1/2, metallothionein 1/2; O2·−, superoxide anion radical; SCO1/2, synthesis of cytochrome c oxidase 1/2; SOD1, superoxide dismutase 1; TGN, trans-Golgi network

Possible Homo sapiens genes, matched automatically to the figure's text: SOD1, ATOX1, COX11, CCS, COX17, ATP7B, ATP7A, SCO1, SCO2, MT-CO2
